Long-Distance Retinoid Signaling in the Zebra Finch Brain
Long-Distance Retinoid Signaling in the Zebra Finch Brain. Tina C. Roeske, et al. PLoS One. 2014;9(11):e111722. PMC4230966, Figure 1

A and B: schematics of the song control system and relevant auditory structures. Represented are the posterior vocal-motor pathway (VMP, blue), and the anterior forebrain pathway (AFP, red). HVC is the origin of both pathways and the entry site of inputs from auditory areas (yellow) into the song system. For abbreviations, see . In A, brain topography is preserved, for easier comparison with experimental brain sections. In B, indication of broad brain subdivisions (on the right) facilitates comparison with mammalian brains.
